An array of cellular stressors can perturb the folding environment in the endoplasmic reticulum (ER) leading to unfolded or misfolded protein
A Review of the Mammalian Unfolded Protein Response. Anirikh Chakrabarti, et al. Biotechnol Bioeng. ;108(12):2777-2793. PMC3193940, F2

An array of cellular stressors can perturb the folding environment in the endoplasmic reticulum (ER) leading to unfolded or misfolded protein. In response to the folding imbalance, cells initiate the cytoprotective unfolded protein response (UPR). A: The problem of unfolded or misfolded proteins in the ER is addressed by increasing the folding capacity through the up-regulation of the expression of chaperone proteins, attenuating translation by regulating eIF2α, and promoting the degradation of misfolded proteins through ER-associated degradation (ERAD). If UPR is unable to restore the folding balance, ER stress will eventually lead to apoptotic cell-death. B: The three signal transduction pathways mediating the unfolded protein response in higher eukaryotes. First, the PRKR-like ER kinase (PERK) pathway is initiated after BiP dissociation from PERK. While PERK transduces both pro-and anti-apoptotic signals, its main function is translation attenuation through the phosphorylation of eIF2α. Next, the activating transcription factor 6 (ATF6) pathway is activated following BiP dissociation. ATF6 induces the expression of chaperones e.g., BiP as well as apoptosis effectors such as CHOP. Lastly, the inositol-requiring kinase 1 (IRE1) pathway is activated following BiP dissociation from IRE1. Activated IRE1 has both an endoribonuclease and a serine-threonine kinase activity that drive can pro-apoptotic signals.

Text mining of the figure suggests these Homo sapiens genes: ATF6, XBP1, TRAF2, BCL2, EIF2A, ATF4, RCAN1
